A microbial biotransformation rule
Aerobic Likelihood: Likely
EAWAG-BBD Reaction(s):
- (RS)-3-Bromo-1,2-epoxypropane (BrCC1CO1) + H2O => (RS)-3-Bromo-1,2-propanediol (OCC(O)CBr); catalysed by epoxide hydrolase A (EC 3.3.2.-); reference: Nardini M, Ridder IS, Rozeboom HJ, Kalk KH, Rink R, Janssen DB, Dijkstra BW. J Biol Chem (1999) 274(21): 14579-86.
- (R)-3-Chloro-1,2-epoxypropane (ClC[C@H]1CO1) + H2O => (R)-3-Chloro-1,2-propanediol (OC[C@@H](O)CCl); catalysed by epoxide hydrolase B (EC 3.3.2.-); reference: Nakamura T, Nagasawa T, Yu F, Watanabe I, Yamada H. J Bacteriol (1992) 174(23): 7613-9.
- (RS)-3-Chloro-1,2-epoxypropane (ClCC1CO1) + H2O => (RS)-3-Chloro-1,2-propanediol (OCC(O)CCl); catalysed by epoxide hydrolase A (EC 3.3.2.-); reference: Nakamura T, Nagasawa T, Yu F, Watanabe I, Yamada H. J Bacteriol (1992) 174(23): 7613-9.
- Ethylene Oxide (C1CO1) + H2O => Ethylene Glycol (OCCO); catalysed by epoxide hydrolase (EC 3.3.2.10); reference: Seidegard J, DePierre JW. Biochim Biophys Acta (1983) 695(3-4): 251-70.
- Hydrogen (2R,3S)-3-methyloxiran-2-ylphosphonic acid (CC1OC1P(O)(O)=O) + H2O => Hydrogen (1R,2R)-1,2-dihydroxypropylphosphonic acid (C[C@@H](O)[C@H](O)P(O)(O)=O); catalysed by epoxide hydrolase (EC 3.3.2.10); reference: Fillgrove KL, Pakhomova S, Newcomer ME, Armstrong RN. J Am Chem Soc (2003) 125(51): 15730-1.
- (R)-3-Hydroxy-1,2-epoxypropane (OC[C@@H]1CO1) + H2O => Glycerol (OCC(O)CO); catalysed by epoxide hydrolase B (EC 3.3.2.-); reference: Nakamura T, Nagasawa T, Yu F, Watanabe I, Yamada H. J Bacteriol (1992) 174(23): 7613-9.
- (RS)-3-Hydroxy-1,2-epoxypropane (OCC1CO1) + H2O => Glycerol (OCC(O)CO); catalysed by epoxide hydrolase A (EC 3.3.2.-); reference: Nakamura T, Nagasawa T, Yu F, Watanabe I, Yamada H. J Bacteriol (1992) 174(23): 7613-9.
- (4R)-Limonene-1,2-epoxide (CC(=C)[C@@H]1CCC2(C)OC2C1) + H2O => (1S,2S,4R)-Limonene-1,2-diol (CC(=C)[C@@H]1CC[C@](C)(O)[C@@H](O)C1); catalysed by limonene-1,2-epoxide hydrolase (EC 3.3.2.8); reference: van der Werf MJ, Swarts HJ, de Bont JA. Appl Environ Microbiol (1999) 65(5): 2092-102.
- Phenanthrene-1,2-oxide + H2O => trans-1,2-Dihydrodiolphenanthrene (O[C@H]1C=Cc2c(ccc3ccccc23)[C@@H]1O); catalysed by phenanthrene-1,2-epoxide hydrolase (EC 3.3.2.-); reference: Cerniglia CE, Yang SK. Appl Environ Microbiol (1984) 47(1): 119-24.
- Phenanthrene-3,4-oxide (O1C2C=Cc3ccc4ccccc4c3C12) + H2O => trans-3,4-Dihydrodiolphenanthrene (O[C@H]1C=Cc2ccc3ccccc3c2[C@@H]1O); catalysed by phenanthrene-3,4-epoxide hydrolase (EC 3.3.2.-); reference: Sutherland JB, Selby AL, Freeman JP, Evans FE, Cerniglia CE. Appl Environ Microbiol (1991) 57(11): 3310-6.
- Phenanthrene-9,10-oxide (O1C2C1c1ccccc1-c1ccccc21) + H2O => trans-9(S),10(S)-Dihydrodiolphenanthrene (O[C@@H]1[C@@H](O)c2ccccc2-c2ccccc12); catalysed by phenanthrene-9,10-epoxide hydrolase (9S,10S-forming) (EC 3.3.2.-); reference: Narro ML, Cerniglia CE, Van Baalen C, Gibson DT. Appl Environ Microbiol (1992) 58(4): 1351-9.
- Phenanthrene-9,10-oxide (O1C2C1c1ccccc1-c1ccccc21) + H2O => trans-9R,10R-Dihydrodiolphenanthrene (O[C@H]1[C@H](O)c2ccccc2-c2ccccc12); catalysed by phenanthrene-9,10-epoxide hydrolase (9R,10R-forming) (EC 3.3.2.-); reference: Casillas RP, Crow SA Jr, Heinze TM, Deck J, Cerniglia CE. J Ind Microbiol (1996) 16(4): 205-15.
Enzymes whose known reactions match this rule in silico (enviLink): unspecific monooxygenase (EC 1.14.14.1);  (EC 3.3.2.-); soluble epoxide hydrolase (EC 3.3.2.10); cholesterol-5,6-oxide hydrolase (EC 3.3.2.11); hepoxilin-epoxide hydrolase (EC 3.3.2.7); limonene-1,2-epoxide hydrolase (EC 3.3.2.8); microsomal epoxide hydrolase (EC 3.3.2.9).

Rule bt0050: Epoxide -> Glycol.